Pathway: L-histidine biosynthesis
Organism: Pectobacterium atrosepticum (strain SCRI 1043 / ATCC BAA-672) (Erwinia carotovora subsp. atroseptica)

Class: Amino-acid biosynthesis

Sub-pathway: L-histidine from 5-phospho-alpha-D-ribose 1-diphosphate
Step 1 of 9: ATP phosphoribosyltransferase, gene hisG (ECA2582), UniProt Q6D412, EC 2.4.2.17
  1-(5-phospho-beta-D-ribosyl)-ATP + diphosphate = 5-phospho-alpha-D-ribose 1-diphosphate + ATP [RHEA:18473]
  Cofactors: Mg(2+)
  Regulation: Feedback inhibited by histidine.
  Location: Cytoplasm
  Function: Catalyzes the condensation of ATP and 5-phosphoribose 1-diphosphate to form N'-(5'-phosphoribosyl)-ATP (PR-ATP). Has a crucial role in the pathway because the rate of histidine biosynthesis seems to be controlled primarily by regulation of HisG enzymatic activity.
  Evidence for the pathway: by sequence model
Step 4 of 9: 1-(5-phosphoribosyl)-5-[(5-phosphoribosylamino)methylideneamino] imidazole-4-carboxamide isomerase, gene hisA (ECA2587), UniProt Q6D407, EC 5.3.1.16
  1-(5-phospho-beta-D-ribosyl)-5-[(5-phospho-beta-D-ribosylamino)methylideneamino]imidazole-4-carboxamide = 5-[(5-phospho-1-deoxy-D-ribulos-1-ylimino)methylamino]-1-(5-phospho-beta-D-ribosyl)imidazole-4-carboxamide [RHEA:15469]
  Location: Cytoplasm
  Evidence for the pathway: by sequence model
Step 5 of 9: Imidazole glycerol phosphate synthase subunit HisF, gene hisF (ECA2588), UniProt Q6D406, EC 4.3.2.10
  5-[(5-phospho-1-deoxy-D-ribulos-1-ylimino)methylamino]-1-(5-phospho-beta-D-ribosyl)imidazole-4-carboxamide + L-glutamine = D-erythro-1-(imidazol-4-yl)glycerol 3-phosphate + 5-amino-1-(5-phospho-beta-D-ribosyl)imidazole-4-carboxamide + L-glutamate + H(+) [RHEA:24793]
  Location: Cytoplasm
  Function: IGPS catalyzes the conversion of PRFAR and glutamine to IGP, AICAR and glutamate. The HisF subunit catalyzes the cyclization activity that produces IGP and AICAR from PRFAR using the ammonia provided by the HisH subunit.
  Evidence for the pathway: by sequence model
Step 5 of 9: Imidazole glycerol phosphate synthase subunit HisH, gene hisH (ECA2586), UniProt Q6D408, EC 4.3.2.10, 3.5.1.2
  5-[(5-phospho-1-deoxy-D-ribulos-1-ylimino)methylamino]-1-(5-phospho-beta-D-ribosyl)imidazole-4-carboxamide + L-glutamine = D-erythro-1-(imidazol-4-yl)glycerol 3-phosphate + 5-amino-1-(5-phospho-beta-D-ribosyl)imidazole-4-carboxamide + L-glutamate + H(+) [RHEA:24793]
  L-glutamine + H2O = L-glutamate + NH4(+) [RHEA:15889]
  Location: Cytoplasm
  Function: IGPS catalyzes the conversion of PRFAR and glutamine to IGP, AICAR and glutamate. The HisH subunit catalyzes the hydrolysis of glutamine to glutamate and ammonia as part of the synthesis of IGP and AICAR. The resulting ammonia molecule is channeled to the active site of HisF.
  Evidence for the pathway: by sequence model
Step 6 of 9: Histidine biosynthesis bifunctional protein HisB, gene hisB (ECA2585), UniProt Q6D409, EC 3.1.3.15, 4.2.1.19
  D-erythro-1-(imidazol-4-yl)glycerol 3-phosphate = 3-(imidazol-4-yl)-2-oxopropyl phosphate + H2O [RHEA:11040]
  L-histidinol phosphate + H2O = L-histidinol + phosphate [RHEA:14465]
  Cofactors: Mg(2+), Zn(2+)
  Location: Cytoplasm
  Evidence for the pathway: by sequence model
Step 7 of 9: Histidinol-phosphate aminotransferase, gene hisC (ECA2584), UniProt Q6D410, EC 2.6.1.9
  L-histidinol phosphate + 2-oxoglutarate = 3-(imidazol-4-yl)-2-oxopropyl phosphate + L-glutamate [RHEA:23744]
  Cofactors: pyridoxal 5'-phosphate
  Evidence for the pathway: by sequence model
Step 8 of 9: Histidine biosynthesis bifunctional protein HisB, gene hisB (ECA2585), UniProt Q6D409, EC 3.1.3.15, 4.2.1.19
  D-erythro-1-(imidazol-4-yl)glycerol 3-phosphate = 3-(imidazol-4-yl)-2-oxopropyl phosphate + H2O [RHEA:11040]
  L-histidinol phosphate + H2O = L-histidinol + phosphate [RHEA:14465]
  Cofactors: Mg(2+), Zn(2+)
  Location: Cytoplasm
  Evidence for the pathway: by sequence model
Step 9 of 9: Histidinol dehydrogenase, gene hisD (ECA2583), UniProt Q6D411, EC 1.1.1.23
  L-histidinol + 2 NAD(+) + H2O = L-histidine + 2 NADH + 3 H(+) [RHEA:20641]
  Cofactors: Zn(2+)
  Evidence for the pathway: by sequence model
